Regulon: TPP regulon
Species: Nostoc sp. PCC 7120
Database: RegPrecise 3
Biological process: Thiamine biosynthesis
Effector: Thiamine pyrophosphate
Regulator family: RF00059
Regulog: TPP - Cyanobacteria
Regulator type: RNA regulatory element
Size: 1 genes in 1 operons
Method: comparative genomics reconstruction; positions are relative to the first gene's start codon

Regulated operons:
Operon thiC
  Element: ACATCCATGCTAGGG... at -105 (score 59.1)
  thiC (all0982): Phosphomethylpyrimidine synthase
